Organism: Pseudomonas aeruginosa PAO1
Location: Cytoplasmic
General function: terpene catabolic process, oxidation-reduction process, metabolic process, terpene catabolic process
Specific function: citronellyl-CoA dehydrogenase activity, oxidoreductase activity, acting on the CH-CH group of donors, flavin adenine dinucleotide binding, acyl-CoA dehydrogenase activity

Reactions:
a 2,3,4-saturated fatty acyl CoA + an oxidized electron-transfer flavoprotein + H + => a trans-2-enoyl-CoA + a reduced electron-transfer flavoprotein
citronellyl-CoA => cis-geranyl CoA
a 2,3,4-saturated fatty acyl CoA + an oxidized electron-transfer flavoprotein + H+ => a trans-2-enoyl-CoA + a reduced electron-transfer flavoprotein

Gene Ontology:
Function: citronellyl-CoA dehydrogenase activity; oxidoreductase activity, acting on the CH-CH group of donors; flavin adenine dinucleotide binding; acyl-CoA dehydrogenase activity
Process: terpene catabolic process; oxidation-reduction process; metabolic process; terpene catabolic process

Protein: citronellyl-CoA dehydrogenase, AtuD (atuD, PA2889)